DNM1: innate immunity interactions
Curated in InnateDB. Organism: Homo sapiens.

- APP interacts with DNM1 (physical association). coimmunoprecipitation, brain, PMID 16049941
- EGR1 interacts with DNM1 (physical association; DNM1 dna). chromatin immunoprecipitation assay, lymphocyte, chronic myeloid leukemia cell line, PMID 20690147
- Ipo13 interacts with DNM1 (physical association). two hybrid, PMID 27993670